Organism: Homo sapiens

Receptors in cell-cell communication lists:
1. [this ligand] (SLAM family member 5): listed by ConnectomeDB2025, ICELLNET v2, connectomeDB2020; SLAM; plasma membrane ligand; PMID 21219180, 11564780

Ligand: CD84
Protein name: SLAM family member 5